MNXR207122: reaction in the MetaNetX namespace

Reaction: H(+) (MNXM1) + Vanillylmandelic acid (MNXM730642) + NADPH (MNXM738702) = NADP(+) (MNXM5) + 3-methoxy-4-hydroxyphenylglycolaldehyde (MNXM730543) + H2O (WATER)
Mass and charge balanced.
Compounds:
- H(+) (MNXM1; mnx:PROTON), H, charge 1, SMILES [H+]
- Vanillylmandelic acid (MNXM730642; hmdb:HMDB0000291), C9H10O5, charge 0, SMILES COC1=C(O)C=CC([C@H](O)C(=O)O)=C1
- NADPH (MNXM738702; chebi:57783), C21H26N7O17P3, charge -4, SMILES NC(=O)C1=CN([C@@H]2O[C@H](COP(=O)([O-])OP(=O)([O-])OC[C@H]3O[C@@H](N4C=NC5=C4N=CN=C5N)[C@H](OP(=O)([O-])[O-])[C@@H]3O)[C@@H](O)[C@H]2O)C=CC1
- NADP(+) (MNXM5; chebi:58349), C21H25N7O17P3, charge -3, SMILES NC(=O)C1=CC=C[N+]([C@@H]2O[C@H](COP(=O)([O-])OP(=O)([O-])OC[C@H]3O[C@@H](N4C=NC5=C4N=CN=C5N)[C@H](OP(=O)([O-])[O-])[C@@H]3O)[C@@H](O)[C@H]2O)=C1
- 3-methoxy-4-hydroxyphenylglycolaldehyde (MNXM730543; metacycM:CPD-11876), C9H10O4, charge 0, SMILES COC1=C(O)C=CC([C@@H](O)C=O)=C1
- H2O (WATER; mnx:WATER), H2O, charge 0, SMILES [H]O[H]

The same reaction in each source database:
- VMH 3MOX4HOXPGALDOX_NADP_: Water + Nicotinamide adenine dinucleotide phosphate + 3-Methoxy-4-hydroxyphenylglycolaldehyde => 2 h + Nicotinamide adenine dinucleotide phosphate - reduced + 3-Methoxy-4-hydroxymandelate
- VMH r0757: Water + Nicotinamide adenine dinucleotide phosphate + 3-Methoxy-4-hydroxyphenylglycolaldehyde => 2 h + Nicotinamide adenine dinucleotide phosphate - reduced + 3-Methoxy-4-hydroxymandelate
